Phenytoin
Oryzias latipes, Comparative Toxicogenomics Database, MeSH D010672

Interactions in context:
- Phenytoin inhibits the reaction [Estradiol results in increased expression of ESR1 mRNA] (PMID 34725835)

Effects on cell and tissue processes:
- Phenytoin affects neuromuscular process controlling balance (PMID 34725835)
- Phenytoin results in decreased oviposition, in Ovum (PMID 34725835)
